Pathway figure: CTLA-4 and PD-1 pathways
Paper: The Evolution of Therapies in Non-Small Cell Lung Cancer. Vishal Boolell, et al. Cancers (Basel). 2015 Sep;7(3):1815-1846. PMC4586797, F4

Caption: Overview of the CTLA-4 and PD-1 pathways. T cells recognize the antigens presented by the major histocompatibility complex (MHC) via their T cell receptor (TCR). This is not enough to turn on a T cell response and requires a second signal by the B7-1 (CD80) and B7-2 (CD86) costimulatory molecules. In the lymph node, where most of this interaction occurs, the molecules bind either to CD 28 and provide activation signals or to CTLA-4 and provide inhibitory signals. The blockade of CTLA-4 can therefore promote T cell activation and response. In the tumour microenvironment, long term antigen exposure leads to the expression of PD-1 receptor which inhibits T cell response when it binds to PD-L1 or PD-L2. The blockade of this inhibitory pathway results in the activation of T cells with more specificity to cancer cells.
